hsa-miR-602
Homo sapiens, miRTarBase

Content: experimentally tested microRNA to target interactions; genes are those of the organism named

Weak evidence from HITS-CLIP, PMID 19536157 (1):
- KRTAP4-9 (keratin associated protein 4-9)

Weak evidence from HITS-CLIP, PMID 23313552 (1):
NDUFS3

Weak evidence from HITS-CLIP, PMID 23706177 (2):
COX18, SCAMP4

Weak evidence from HITS-CLIP, PMID 23824327 (10):
ARMC10, CSNK1D, GPR21, GRK3, KCNK5, MAPKAPK5, MYO16, QSOX2, WDR13, ZNF428

Weak evidence from PAR-CLIP, PMID 21572407 (1):
ING1

Weak evidence from PAR-CLIP, PMID 22012620 (1):
- SOX4 (SRY-box transcription factor 4)

Weak evidence from PAR-CLIP, PMID 22291592 (1):
ZNF396

Weak evidence from PAR-CLIP, PMID 23446348 (2):
- ARID1B (AT-rich interaction domain 1B)
- TMEM132B (transmembrane protein 132B)

Weak evidence from PAR-CLIP, PMID 23592263 (3):
- PPFIA3 (PPFI scaffold protein A3)
- AUTS8 (Autism, susceptibility to, 8)
- SPRED1 (sprouty related EVH1 domain containing 1)

Weak evidence from PAR-CLIP, PMID 26701625 (6):
AGO2, MIDN, MLLT1, PACS1, R3HDM4, SIAH2

Weak evidence from PAR-CLIP, PMID 27292025 (3):
DNAL1, PDZD4, SPON2
